EC 1.1.1.214: 2-dehydropantolactone reductase (Si-specific)

Other names: 2-dehydropantolactone reductase (B-specific); 2-dehydropantoyl-lactone reductase (B-specific); 2-ketopantoyl lactone reductase; ketopantoyl lactone reductase
Class: Oxidoreductases (EC 1.-.-.-) > Acting on the CH-OH group of donors (EC 1.1.-.-) > With NAD(+) or NADP(+) as acceptor (EC 1.1.1.-)
Reaction catalysed:
- (R)-pantolactone + NADP(+) = 2-dehydropantolactone + NADPH + H(+)
Rhea reactions: (R)-pantolactone + NADP(+) = 2-dehydropantolactone + NADPH + H(+) (RHEA:18981)
Comments:
- The Escherichia coli enzyme differs from that from Saccharomyces cerevisiae (EC 1.1.1.168), which is specific for the Re-face of NADP, and in receptor requirements from EC 1.1.99.26.
